Air Pollutants (part 43 of 49)
Mus musculus, Comparative Toxicogenomics Database, MeSH D000393

- salvianolic acid B inhibits the reaction [[Air Pollutants results in increased abundance of Particulate Matter] which results in increased expression of TLR4 mRNA] (PMID 35795853)
- salvianolic acid B inhibits the reaction [[Air Pollutants results in increased abundance of Particulate Matter] which results in increased expression of TLR4 protein] (PMID 35795853)
- ST2825 inhibits the reaction [[Air Pollutants results in increased abundance of Particulate Matter] which results in increased expression of TLR4 mRNA] (PMID 35795853)
- ST2825 inhibits the reaction [[Air Pollutants results in increased abundance of Particulate Matter] which results in increased expression of TLR4 protein] (PMID 35795853)
- [Air Pollutants results in increased abundance of Ozone] which results in increased expression of TLR5 mRNA (PMID 34911549)
- [Air Pollutants results in increased abundance of [Ozone co-treated with Soot]] which results in decreased expression of TLR7 mRNA (PMID 34911549)
- [Air Pollutants results in increased abundance of [Ozone co-treated with Soot]] which results in decreased expression of TLR8 mRNA (PMID 34911549)
- [Air Pollutants results in increased abundance of Ozone] which results in increased expression of TLR8 mRNA (PMID 34911549)
- [Air Pollutants results in increased abundance of Particulate Matter] which results in decreased expression of TLR8 mRNA (PMID 36008994)
- [Air Pollutants results in increased abundance of Particulate Matter] which results in increased expression of TLR8 mRNA (PMID 20932730)
- [Air Pollutants results in increased abundance of Soot] which results in increased expression of TLR8 mRNA (PMID 34911549)
- [Air Pollutants results in increased abundance of [Ozone co-treated with Soot]] which results in decreased expression of TLR9 mRNA (PMID 34911549)
- [Air Pollutants results in increased abundance of Particulate Matter] which results in increased expression of TM2D1 mRNA (PMID 32579111)
- [Air Pollutants results in increased abundance of [Ozone co-treated with Soot]] which results in decreased expression of TM6SF1 mRNA (PMID 34911549)
- [Air Pollutants results in increased abundance of Particulate Matter] which results in decreased expression of TM7SF2 mRNA (PMID 29883952)
- [Air Pollutants results in increased abundance of [Ozone co-treated with Soot]] which results in increased expression of TMC3 mRNA (PMID 34911549)
- [Air Pollutants results in increased abundance of Ozone] which results in increased expression of TMC3 mRNA (PMID 34911549)
- [Air Pollutants results in increased abundance of [Ozone co-treated with Soot]] which results in increased expression of TMC4 mRNA (PMID 34911549)
- [Air Pollutants results in increased abundance of Particulate Matter] which results in decreased expression of TMC5 mRNA (PMID 29883952)
- [Air Pollutants results in increased abundance of [Ozone co-treated with Soot]] which results in increased expression of TMC7 mRNA (PMID 34911549)
- [Air Pollutants results in increased abundance of [Ozone co-treated with Soot]] which results in decreased expression of TMCC2 mRNA (PMID 34911549)
- [Air Pollutants results in increased abundance of Ozone] which results in decreased expression of TMCC2 mRNA (PMID 34911549)
- [Air Pollutants results in increased abundance of [Ozone co-treated with Soot]] which results in decreased expression of TMCC3 mRNA (PMID 34911549)
- [Air Pollutants results in increased abundance of Ozone] which results in decreased expression of TMCC3 mRNA (PMID 27106289, 34911549)
- [Air Pollutants results in increased abundance of Particulate Matter] which results in increased expression of TMCO1 mRNA (PMID 32579111)
- [Air Pollutants results in increased abundance of Particulate Matter] which results in increased expression of TMED2 mRNA (PMID 32579111)
- [Air Pollutants results in increased abundance of Ozone] which results in increased expression of TMED7 mRNA (PMID 27106289)
- [Air Pollutants results in increased abundance of [Ozone co-treated with Soot]] which results in decreased expression of TMEFF1 mRNA (PMID 34911549)
- [Air Pollutants results in increased abundance of Ozone] which results in decreased expression of TMEFF1 mRNA (PMID 27106289)
- [Air Pollutants results in increased abundance of [Ozone co-treated with Soot]] which results in decreased expression of TMEFF2 mRNA (PMID 34911549)
- [Air Pollutants results in increased abundance of Ozone] which results in decreased expression of TMEFF2 mRNA (PMID 34911549)
- [Air Pollutants results in increased abundance of [Ozone co-treated with Soot]] which results in decreased expression of TMEM100 mRNA (PMID 34911549)
- [Air Pollutants results in increased abundance of Ozone] which results in decreased expression of TMEM100 mRNA (PMID 34911549)
- [Air Pollutants results in increased abundance of Particulate Matter] which results in increased expression of TMEM104 mRNA (PMID 32579111)
- [Air Pollutants results in increased abundance of Soot] which results in increased expression of TMEM106B mRNA (PMID 34911549)
- [Air Pollutants results in increased abundance of [Ozone co-treated with Soot]] which results in increased expression of TMEM107 mRNA (PMID 34911549)
- [Air Pollutants results in increased abundance of Particulate Matter] which results in decreased expression of TMEM116 mRNA (PMID 29883952)
- [Air Pollutants results in increased abundance of [Ozone co-treated with Soot]] which results in decreased expression of TMEM119 mRNA (PMID 34911549)
- [Air Pollutants results in increased abundance of Ozone] which results in decreased expression of TMEM119 mRNA (PMID 34911549)
- [Air Pollutants results in increased abundance of [Ozone co-treated with Soot]] which results in decreased expression of TMEM121B mRNA (PMID 34911549)
- [Air Pollutants results in increased abundance of [Ozone co-treated with Soot]] which results in increased expression of TMEM125 mRNA (PMID 34911549)
- [Air Pollutants results in increased abundance of Ozone] which results in increased expression of TMEM125 mRNA (PMID 34911549)
- [Air Pollutants results in increased abundance of Particulate Matter] which results in increased expression of TMEM128 mRNA (PMID 32579111)
- [Air Pollutants results in increased abundance of Particulate Matter] which results in increased expression of TMEM131 mRNA (PMID 32579111)
- [Air Pollutants results in increased abundance of [Ozone co-treated with Soot]] which results in increased expression of TMEM132A mRNA (PMID 34911549)
- [Air Pollutants results in increased abundance of Particulate Matter] which results in increased expression of TMEM132A mRNA (PMID 32579111)
- [Air Pollutants results in increased abundance of [Ozone co-treated with Soot]] which results in decreased expression of TMEM132C mRNA (PMID 34911549)
- [Air Pollutants results in increased abundance of [Ozone co-treated with Soot]] which results in decreased expression of TMEM132D mRNA (PMID 34911549)
- [Air Pollutants results in increased abundance of Ozone] which results in decreased expression of TMEM132D mRNA (PMID 34911549)
- [Air Pollutants results in increased abundance of Particulate Matter] which results in increased expression of TMEM132D mRNA (PMID 29883952)
- [Air Pollutants results in increased abundance of [Ozone co-treated with Soot]] which results in increased expression of TMEM139 mRNA (PMID 34911549)
- [Air Pollutants results in increased abundance of Ozone] which results in increased expression of TMEM139 mRNA (PMID 34911549)
- [Air Pollutants results in increased abundance of [Ozone co-treated with Soot]] which results in decreased expression of TMEM140 mRNA (PMID 34911549)
- [Air Pollutants results in increased abundance of Particulate Matter] which results in increased expression of TMEM145 mRNA (PMID 32579111)
- [Air Pollutants results in increased abundance of Ozone] which results in decreased expression of TMEM14A mRNA (PMID 27106289, 34911549)
- [Air Pollutants results in increased abundance of [Ozone co-treated with Soot]] which results in increased expression of TMEM14C mRNA (PMID 34911549)
- [Air Pollutants results in increased abundance of Ozone] which results in decreased expression of TMEM150C mRNA (PMID 34911549)
- [Air Pollutants results in increased abundance of Particulate Matter] which results in increased expression of TMEM151A mRNA (PMID 32579111)
- [Air Pollutants results in increased abundance of Soot] which results in increased expression of TMEM154 mRNA (PMID 34911549)
- [Air Pollutants results in increased abundance of Ozone] which results in decreased expression of TMEM158 mRNA (PMID 34911549)
- [Air Pollutants results in increased abundance of Particulate Matter] which results in increased expression of TMEM17 mRNA (PMID 32579111)
- [Air Pollutants results in increased abundance of Particulate Matter] which results in decreased expression of TMEM170B mRNA (PMID 29883952)
- [Air Pollutants results in increased abundance of [Ozone co-treated with Soot]] which results in increased expression of TMEM176A mRNA (PMID 34911549)
- [Air Pollutants results in increased abundance of Ozone] which results in increased expression of TMEM176A mRNA (PMID 34911549)
- [Air Pollutants results in increased abundance of Ozone] which results in decreased expression of TMEM178 mRNA (PMID 34911549)
- [Air Pollutants results in increased abundance of Particulate Matter] which results in increased expression of TMEM181A mRNA (PMID 32579111)
- [Air Pollutants results in increased abundance of Particulate Matter] which results in increased expression of TMEM181B-PS mRNA (PMID 32579111)
- [Air Pollutants results in increased abundance of Particulate Matter] which results in decreased expression of TMEM181C-PS mRNA (PMID 29883952)
- [Air Pollutants results in increased abundance of Particulate Matter] which results in increased expression of TMEM184B mRNA (PMID 32579111)
- [Air Pollutants results in increased abundance of Ozone] which results in increased expression of TMEM184C mRNA (PMID 34911549)
- [Air Pollutants results in increased abundance of Particulate Matter] which results in increased expression of TMEM196 mRNA (PMID 29883952)
- [Air Pollutants results in increased abundance of Ozone] which results in decreased expression of TMEM200A mRNA (PMID 27106289)
- [Air Pollutants results in increased abundance of Particulate Matter] which results in increased expression of TMEM201 mRNA (PMID 32579111)
- [Air Pollutants results in increased abundance of [Ozone co-treated with Soot]] which results in decreased expression of TMEM204 mRNA (PMID 34911549)
- [Air Pollutants results in increased abundance of Ozone] which results in decreased expression of TMEM204 mRNA (PMID 34911549)
- [Air Pollutants results in increased abundance of Particulate Matter] which results in increased expression of TMEM204 mRNA (PMID 29883952)
- [Air Pollutants results in increased abundance of [Ozone co-treated with Soot]] which results in increased expression of TMEM213 mRNA (PMID 34911549)
- [Air Pollutants results in increased abundance of Ozone] which results in increased expression of TMEM213 mRNA (PMID 27106289, 34911549)
- [Air Pollutants results in increased abundance of Particulate Matter] which results in decreased expression of TMEM214 mRNA (PMID 29883952)
- [Air Pollutants results in increased abundance of [Ozone co-treated with Soot]] which results in decreased expression of TMEM221 mRNA (PMID 34911549)
- [Air Pollutants results in increased abundance of Ozone] which results in decreased expression of TMEM221 mRNA (PMID 34911549)
- [Air Pollutants results in increased abundance of Particulate Matter] which results in increased expression of TMEM229A mRNA (PMID 32579111)
- [Air Pollutants results in increased abundance of [Ozone co-treated with Soot]] which results in increased expression of TMEM231 mRNA (PMID 34911549)
- [Air Pollutants results in increased abundance of Ozone] which results in decreased expression of TMEM232 mRNA (PMID 27106289)
- [Air Pollutants results in increased abundance of [Ozone co-treated with Soot]] which results in increased expression of TMEM238 mRNA (PMID 34911549)
- [Air Pollutants results in increased abundance of Particulate Matter] which results in decreased expression of TMEM255A mRNA (PMID 34356074, 39002939)
- [Air Pollutants results in increased abundance of [Ozone co-treated with Soot]] which results in increased expression of TMEM256 mRNA (PMID 34911549)
- [Air Pollutants results in increased abundance of Ozone] which results in increased expression of TMEM26 mRNA (PMID 27106289)
- [Air Pollutants results in increased abundance of Particulate Matter] which results in decreased expression of TMEM263 mRNA (PMID 29883952)
- [Air Pollutants results in increased abundance of [Ozone co-treated with Soot]] which results in increased expression of TMEM268 mRNA (PMID 34911549)
- [Air Pollutants results in increased abundance of Ozone] which results in increased expression of TMEM268 mRNA (PMID 34911549)
- [Air Pollutants results in increased abundance of [Ozone co-treated with Soot]] which results in decreased expression of TMEM278 mRNA (PMID 34911549)
- [Air Pollutants results in increased abundance of [Ozone co-treated with Soot]] which results in increased expression of TMEM30B mRNA (PMID 34911549)
- [Air Pollutants results in increased abundance of Ozone] which results in increased expression of TMEM33 mRNA (PMID 34911549)
- [Air Pollutants results in increased abundance of Ozone] which results in decreased expression of TMEM35 mRNA (PMID 27106289)
- [Air Pollutants results in increased abundance of Ozone] which results in decreased expression of TMEM35A mRNA (PMID 34911549)
- [Air Pollutants results in increased abundance of [Ozone co-treated with Soot]] which results in increased expression of TMEM37 mRNA (PMID 34911549)
- [Air Pollutants results in increased abundance of Ozone] which results in increased expression of TMEM37 mRNA (PMID 34911549)
- [Air Pollutants results in increased abundance of Ozone] which results in increased expression of TMEM41B mRNA (PMID 34911549)
- [Air Pollutants results in increased abundance of [Ozone co-treated with Soot]] which results in decreased expression of TMEM44 mRNA (PMID 34911549)
- [Air Pollutants results in increased abundance of Ozone] which results in decreased expression of TMEM44 mRNA (PMID 34911549)
- [Air Pollutants results in increased abundance of [Ozone co-treated with Soot]] which results in decreased expression of TMEM45B mRNA (PMID 34911549)
- [Air Pollutants results in increased abundance of Ozone] which results in decreased expression of TMEM45B mRNA (PMID 34911549)
- [Air Pollutants results in increased abundance of [Ozone co-treated with Soot]] which results in decreased expression of TMEM47 mRNA (PMID 34911549)
- [Air Pollutants results in increased abundance of Particulate Matter] which results in increased expression of TMEM47 mRNA (PMID 32579111)
- [Air Pollutants results in increased abundance of Particulate Matter] which results in decreased expression of TMEM50B mRNA (PMID 29883952)
- [Air Pollutants results in increased abundance of [Ozone co-treated with Soot]] which results in increased expression of TMEM53 mRNA (PMID 34911549)
- [Air Pollutants results in increased abundance of [Ozone co-treated with Soot]] which results in increased expression of TMEM54 mRNA (PMID 34911549)
- [Air Pollutants results in increased abundance of Ozone] which results in increased expression of TMEM54 mRNA (PMID 34911549)
- [Air Pollutants results in increased abundance of Particulate Matter] which results in decreased expression of TMEM54 mRNA (PMID 29883952)
- [Air Pollutants results in increased abundance of Particulate Matter] which results in increased expression of TMEM59 mRNA (PMID 32579111)
- [Air Pollutants results in increased abundance of Particulate Matter] which results in increased expression of TMEM63B mRNA (PMID 32579111)
- [Air Pollutants results in increased abundance of Particulate Matter] which results in increased expression of TMEM63C mRNA (PMID 32579111)
- [Air Pollutants results in increased abundance of [Ozone co-treated with Soot]] which results in increased expression of TMEM67 mRNA (PMID 34911549)
- [Air Pollutants results in increased abundance of Ozone] which results in increased expression of TMEM67 mRNA (PMID 27106289)
- [Air Pollutants results in increased abundance of Ozone] which results in increased expression of TMEM69 mRNA (PMID 34911549)
- [Air Pollutants results in increased abundance of Particulate Matter] which results in increased expression of TMEM70 mRNA (PMID 32579111)
- [Air Pollutants results in increased abundance of [Ozone co-treated with Soot]] which results in decreased expression of TMEM71 mRNA (PMID 34911549)
- [Air Pollutants results in increased abundance of Particulate Matter] which results in decreased expression of TMEM79 mRNA (PMID 29883952)
- [Air Pollutants results in increased abundance of Particulate Matter] which results in increased expression of TMEM86B mRNA (PMID 32579111)
- [Air Pollutants results in increased abundance of [Ozone co-treated with Soot]] which results in decreased expression of TMEM8B mRNA (PMID 34911549)
- [Air Pollutants results in increased abundance of Particulate Matter] which results in increased expression of TMEM94 mRNA (PMID 32579111)
- [Air Pollutants results in increased abundance of Ozone] which results in decreased expression of TMIGD1 mRNA (PMID 27106289)
- [Air Pollutants results in increased abundance of [Ozone co-treated with Soot]] which results in decreased expression of TMOD1 mRNA (PMID 34911549)
- [Air Pollutants results in increased abundance of Particulate Matter] which results in decreased expression of TMOD1 mRNA (PMID 20932730)
- [Air Pollutants results in increased abundance of [Ozone co-treated with Soot]] which results in decreased expression of TMOD2 mRNA (PMID 34911549)
- [[Air Pollutants results in increased abundance of Particulate Matter] which co-treated with Ovalbumin] results in increased expression of TMPRSS11G mRNA (PMID 32846909)
- [Air Pollutants results in increased abundance of [Ozone co-treated with Soot]] which results in increased expression of TMPRSS4 mRNA (PMID 34911549)
- [Air Pollutants results in increased abundance of Ozone] which results in increased expression of TMPRSS4 mRNA (PMID 34911549)
- [Air Pollutants results in increased abundance of Particulate Matter] which results in decreased expression of TMPRSS4 mRNA (PMID 29883952)
- [Air Pollutants results in increased abundance of Particulate Matter] which results in increased expression of TMPRSS4 mRNA (PMID 32846909)
- [Air Pollutants results in increased abundance of [Ozone co-treated with Soot]] which results in increased expression of TMSB4X mRNA (PMID 34911549)
- [Air Pollutants results in increased abundance of Particulate Matter] which results in increased expression of TMSB4X mRNA (PMID 32579111)
- [Air Pollutants results in increased abundance of [Ozone co-treated with Soot]] which results in decreased expression of TMT1A mRNA (PMID 34911549)
- [Air Pollutants results in increased abundance of Ozone] which results in decreased expression of TMT1A mRNA (PMID 34911549)
- [Air Pollutants results in increased abundance of [Ozone co-treated with Soot]] which results in decreased expression of TMTC1 mRNA (PMID 34911549)
- [Air Pollutants results in increased abundance of Ozone] which results in decreased expression of TMTC1 mRNA (PMID 27106289, 34911549)
- [Air Pollutants results in increased abundance of [Ozone co-treated with Soot]] which results in decreased expression of TMTC2 mRNA (PMID 34911549)
- [Air Pollutants results in increased abundance of Ozone] which results in decreased expression of TMTC2 mRNA (PMID 27106289)
- [Air Pollutants results in increased abundance of Ozone] which results in increased expression of TMTC3 mRNA (PMID 34911549)
- [Air Pollutants results in increased abundance of [Ozone co-treated with Soot]] which results in increased expression of TNC mRNA (PMID 34911549)
- [Air Pollutants results in increased abundance of Ozone] which results in increased expression of TNC mRNA (PMID 27106289, 34911549)
- [Air Pollutants results in increased abundance of Particulate Matter] which results in decreased expression of TNC mRNA (PMID 32780721)
- [Air Pollutants results in increased abundance of Particulate Matter] which results in increased expression of TNC mRNA (PMID 36008994)
- Acetylcysteine inhibits the reaction [[Air Pollutants results in increased abundance of Particulate Matter] which results in increased expression of TNF protein] (PMID 29753072)
- [Air Pollutants results in increased abundance of [Ozone co-treated with Soot]] which results in increased expression of TNF mRNA (PMID 34911549)
- [Air Pollutants results in increased abundance of [Ozone co-treated with Soot]] which results in increased expression of TNF protein (PMID 34911549)
- [Air Pollutants results in increased abundance of Ozone] promotes the reaction [Ovalbumin results in increased expression of TNF mRNA] (PMID 24188200)
- [Air Pollutants results in increased abundance of Ozone] promotes the reaction [Ovalbumin results in increased expression of TNF protein] (PMID 23747851)
- [Air Pollutants results in increased abundance of Ozone] which results in increased expression of TNF mRNA (PMID 26203683, 34911549)
- [Air Pollutants results in increased abundance of Ozone] which results in increased expression of TNF protein (PMID 22474022, 25010831, 34911549)
- [[Air Pollutants results in increased abundance of Particulate Matter] which co-treated with Lipopolysaccharides] results in increased expression of TNF protein (PMID 35098763)
- [Air Pollutants results in increased abundance of Particulate Matter] which results in increased expression of TNF mRNA (PMID 20932730, 24886175, 25358444)
- [Air Pollutants results in increased abundance of Particulate Matter] which results in increased expression of TNF protein (PMID 29753072, 32569800, 35795853)
- [Air Pollutants results in increased abundance of Particulate Matter] which results in increased secretion of TNF protein (PMID 37792558)
- Polyphenols inhibits the reaction [[Air Pollutants results in increased abundance of Particulate Matter] which results in increased expression of TNF mRNA] (PMID 20932730)
- salvianolic acid B inhibits the reaction [[Air Pollutants results in increased abundance of Particulate Matter] which results in increased expression of TNF mRNA] (PMID 35795853)
- salvianolic acid B inhibits the reaction [[Air Pollutants results in increased abundance of Particulate Matter] which results in increased expression of TNF protein] (PMID 35795853)
- sodium bisulfide inhibits the reaction [[Air Pollutants results in increased abundance of Ozone] which results in increased expression of TNF protein] (PMID 25010831)
- ST2825 inhibits the reaction [[Air Pollutants results in increased abundance of Particulate Matter] which results in increased expression of TNF mRNA] (PMID 35795853)
- ST2825 inhibits the reaction [[Air Pollutants results in increased abundance of Particulate Matter] which results in increased expression of TNF protein] (PMID 35795853)
- [Air Pollutants results in increased abundance of [Ozone co-treated with Soot]] which results in increased expression of TNFAIP2 mRNA (PMID 34911549)
- [Air Pollutants results in increased abundance of Ozone] which results in increased expression of TNFAIP2 mRNA (PMID 34911549)
- [Air Pollutants results in increased abundance of Particulate Matter] which results in increased expression of TNFAIP2 mRNA (PMID 32780721, 36008994)
- [Air Pollutants results in increased abundance of Soot] which results in increased expression of TNFAIP2 mRNA (PMID 34911549)
- [Air Pollutants results in increased abundance of Particulate Matter] which results in decreased expression of TNFAIP3 mRNA (PMID 20932730, 29883952)
- [Air Pollutants results in increased abundance of Particulate Matter] which results in increased expression of TNFAIP3 mRNA (PMID 36008994, 37858773)
- [Air Pollutants results in increased abundance of [Ozone co-treated with Soot]] which results in increased expression of TNFAIP8L1 mRNA (PMID 34911549)
- [Air Pollutants results in increased abundance of Ozone] which results in increased expression of TNFAIP8L1 mRNA (PMID 34911549)
- [Air Pollutants results in increased abundance of [Ozone co-treated with Soot]] which results in decreased expression of TNFAIP8L2 mRNA (PMID 34911549)
- [Air Pollutants results in increased abundance of Ozone] which results in decreased expression of TNFAIP8L2 mRNA (PMID 34911549)
- [Air Pollutants results in increased abundance of [Ozone co-treated with Soot]] which results in decreased expression of TNFAIP8L3 mRNA (PMID 34911549)
- [Air Pollutants results in increased abundance of Ozone] which results in increased expression of TNFRSF10B mRNA (PMID 27106289)
- [Air Pollutants results in increased abundance of Particulate Matter] which results in increased expression of TNFRSF10B mRNA (PMID 20932730)
- [Air Pollutants results in increased abundance of [Ozone co-treated with Soot]] which results in increased expression of TNFRSF11A mRNA (PMID 34911549)
- [Air Pollutants results in increased abundance of Ozone] which results in increased expression of TNFRSF11A mRNA (PMID 34911549)
- [Air Pollutants results in increased abundance of [Ozone co-treated with Soot]] which results in increased expression of TNFRSF12A mRNA (PMID 34911549)
- [Air Pollutants results in increased abundance of Ozone] which results in increased expression of TNFRSF12A mRNA (PMID 34911549)
- [Air Pollutants results in increased abundance of [Ozone co-treated with Soot]] which results in decreased expression of TNFRSF13B mRNA (PMID 34911549)
- [Air Pollutants results in increased abundance of [Ozone co-treated with Soot]] which results in decreased expression of TNFRSF13C mRNA (PMID 34911549)
- [Air Pollutants results in increased abundance of Particulate Matter] which results in increased expression of TNFRSF13C mRNA (PMID 34416640)
- [Air Pollutants results in increased abundance of [Ozone co-treated with Soot]] which results in decreased expression of TNFRSF14 mRNA (PMID 34911549)
- [Air Pollutants results in increased abundance of [Ozone co-treated with Soot]] which results in decreased expression of TNFRSF19 mRNA (PMID 34911549)
- [Air Pollutants results in increased abundance of Ozone] which results in decreased expression of TNFRSF19 mRNA (PMID 27106289)
- [Air Pollutants results in increased abundance of [Ozone co-treated with Soot]] which results in increased expression of TNFRSF1B mRNA (PMID 34911549)
- [Air Pollutants results in increased abundance of Ozone] which results in increased expression of TNFRSF1B mRNA (PMID 34911549)
- [Air Pollutants results in increased abundance of Particulate Matter] which results in increased expression of TNFRSF1B mRNA (PMID 20932730)
- [Air Pollutants results in increased abundance of Particulate Matter] which results in decreased expression of TNFRSF21 mRNA (PMID 34356074)
- [Air Pollutants results in increased abundance of [Ozone co-treated with Soot]] which results in decreased expression of TNFRSF22 mRNA (PMID 34911549)
- [Air Pollutants results in increased abundance of Soot] which results in decreased expression of TNFRSF22 mRNA (PMID 34911549)
- [Air Pollutants results in increased abundance of [Ozone co-treated with Soot]] which results in increased expression of TNFRSF23 mRNA (PMID 34911549)
- [Air Pollutants results in increased abundance of Ozone] which results in decreased expression of TNFRSF25 mRNA (PMID 27106289)
- [Air Pollutants results in increased abundance of [Ozone co-treated with Soot]] which results in increased expression of TNFRSF9 mRNA (PMID 34911549)
- [Air Pollutants results in increased abundance of Ozone] which results in increased expression of TNFRSF9 mRNA (PMID 27106289, 34911549)
- [Air Pollutants results in increased abundance of [Ozone co-treated with Soot]] which results in decreased expression of TNFSF10 mRNA (PMID 34911549)
- [Air Pollutants results in increased abundance of Ozone] which results in decreased expression of TNFSF10 mRNA (PMID 34911549)
- [Air Pollutants results in increased abundance of Particulate Matter] which results in decreased expression of TNFSF10 mRNA (PMID 20932730, 29883952)
- [Air Pollutants results in increased abundance of Particulate Matter] which results in decreased expression of TNFSF11 mRNA (PMID 34356074)
- [Air Pollutants results in increased abundance of Particulate Matter] which results in increased expression of TNFSF11 protein (PMID 37792558)
- [Air Pollutants results in increased abundance of [Ozone co-treated with Soot]] which results in increased expression of TNFSF13 mRNA (PMID 34911549)
- [Air Pollutants results in increased abundance of Ozone] which results in increased expression of TNFSF13 mRNA (PMID 34911549)
- [Air Pollutants results in increased abundance of Soot] which results in increased expression of TNFSF13 mRNA (PMID 34911549)
- [Air Pollutants results in increased abundance of Particulate Matter] which results in decreased expression of TNFSF13B mRNA (PMID 36008994)
- [Air Pollutants results in increased abundance of Particulate Matter] which results in increased expression of TNFSF13OS mRNA (PMID 29883952)
- [Air Pollutants results in increased abundance of Soot] which results in increased expression of TNFSF14 mRNA (PMID 34911549)
- [Air Pollutants results in increased abundance of [Ozone co-treated with Soot]] which results in decreased expression of TNFSF15 mRNA (PMID 34911549)
